Regulon: KdgR regulon
Species: Escherichia coli str. K-12 substr. MG1655
Database: RegPrecise 3
Biological process: Pectin and polygalacturonate utlization
Effector: 2-keto-3-deoxygluconate
Regulator family: IclR
Regulator locus tag: b1827
Regulog: KdgR - Enterobacteriales
Regulator type: Transcription factor
Regulation mode: repressor (activator)
Size: 11 genes in 10 operons
Method: comparative genomics reconstruction; positions are relative to the first gene's start codon

Regulated operons:
- kdgK. Site: TAATGGAACACTGTTTTAATA at -86 (score 5.3). Genes: kdgK (b3526): 2-dehydro-3-deoxygluconate kinase (EC 2.7.1.45).
- ppsR. Site: AAATGAAATGCTGTTTTCATA at -131 (score 5.3). Genes: ppsR (b1703): PEP synthetase regulatory protein.
- yeeO. Site: ATTTGAAATGTGGTTTCACTT at -7 (score 4.9). Genes: yeeO (b1985): predicted multidrug efflux system, MATE family.
- ppsA. Site: TATGAAAACAGCATTTCATTT at -222 (score 5.3). Genes: ppsA (b1702): Phosphoenolpyruvate synthase (EC 2.7.9.2).
- kdgT. Site: AAATAAAACAGCGTTTCAATT at -140 (score 6). Genes: kdgT (b3909): 2-keto-3-deoxygluconate permease.
- ygjV. Site: ATAAAAAACGGCGTTTCATAA at -64 (score 5.4). Genes: ygjV (b3090): putative transport protein.
- yjgK. Site: AAATGAAACGTTGTTTTAATT at -35 (score 6). Genes: yjgK (b4252): cytoplasmic protein involved in polygalacturonate utilization.
- pykF. Site: TTTTGAAACGCTGTTTTTGTT at -286 (score 5). Genes: pykF (b1676): Pyruvate kinase (EC 2.7.1.40).
- kduI-kduD. Sites: AAATGAAACATTGTTTTATTT at -130 (score 6.3); AAACGAAACAGTGTTTCACTA at -63 (score 5.4). Genes: kduI (b2843): 4-deoxy-L-threo-5-hexosulose-uronate ketol-isomerase (EC 5.3.1.17); kduD (b2842): 2-deoxy-D-gluconate 3-dehydrogenase (EC 1.1.1.125).
- eda. Site: TATTGGACCGGTGTTTCAAAA at -359 (score 4.5). Genes: eda (b1850): 2-dehydro-3-deoxyphosphogluconate aldolase (EC 4.1.2.14).
